Type: protein
Organism: Homo sapiens

Curated causal relations that act on it:
1. ABL1 (Tyrosine-protein kinase ABL1) up-regulates the activity of [this protein] by phosphorylation.
  Evidence (PMID 17626041; Homo sapiens): These data raise the possibility that tyrosine phosphorylation of CSB by c-Abl promotes redistribution of CSB in the nucleus and enrichment of CSB in the nucleolus in response to oxidative stress

Regulated entity: ERCC6
Identifier: P0DP91
Protein name: Chimeric ERCC6-PGBD3 protein